(6S)-5,7,11-trihydroxy-6-methyl-tridec-2-enoyl-[SpnD polyketide synthase] (cpd48522) in ModelSEED biochemistry

formula C28H50N3O12PR2S, charge 0; SMILES *[NH2+][C@@H](COP(=O)([O-])OCC(C)(C)[C@@H](O)C(=O)NCCC(=O)NCCSC(=O)/C=C/CC(O)[C@@H](C)C(O)CCCC(O)CC)C(*)=O

MetaCyc 5-7-11-Trihydroxy-6-methyl-tridec-2-enoyl-SpnD

Formed in:
- NADPH + 2 H+ + Malonyl-CoA + (4S)-3,5,9-trihydroxy-4-methylundecanoyl-[SpnC polyketide synthase] + a holo [SpnD polyketide synthase] <=> H2O + NADP + CoA + CO2 + (6S)-5,7,11-trihydroxy-6-methyl-tridec-2-enoyl-[SpnD polyketide synthase] + a holo [SpnC polyketide synthase] (rxn57799)
Consumed in:
- NADPH + 2 H+ + Malonyl-CoA + (6S)-5,7,11-trihydroxy-6-methyl-tridec-2-enoyl-[SpnD polyketide synthase] <=> NADP + CoA + CO2 + (8S)-3,7,9,13-tetrahydroxy-8-methylpentadec-4-enoyl-[SpnD polyketide synthase] (rxn58085)